Reaction: Malonyl-CoA + Anthraniloyl-CoA <-> Coenzyme A + CO2 + (2-Aminobenzoyl)acetyl-CoA (SABIO-RK)

Pseudomonas aeruginosa: anthraniloyl-CoA anthraniloyltransferase (EC 2.3.1.262), pqsD (P20582). Source: PqsD is responsible for the synthesis of 2,4-dihydroxyquinoline, an extracellular metabolite produced by Pseudomonas aeruginosa (PMID 18728009).
  Anthraniloyl-CoA + Malonyl-CoA => (2-Aminobenzoyl)acetyl-CoA + CO2 + Coenzyme A; rate law Michaelis-Menten; recombinant; pH 7.5, 37 °C; concentration(Malonyl-CoA) 0.000125 M, Km(Anthraniloyl-CoA) 3.5e-05 ± 4e-06 M, concentration(Anthraniloyl-CoA) 0 to 0.0001 M
  Malonyl-CoA + Anthraniloyl-CoA => (2-Aminobenzoyl)acetyl-CoA + CO2 + Coenzyme A; rate law Michaelis-Menten; recombinant; pH 7.5, 37 °C; concentration(Malonyl-CoA) 0 to 0.0001 M, Km(Malonyl-CoA) 0.000104 ± 3.7e-05 M, concentration(Anthraniloyl-CoA) 8.2e-05 M